zinc sulfide
Homo sapiens, Comparative Toxicogenomics Database, MeSH C031238

Interactions in context:
- [Cadmium analog co-treated with Selenium analog co-treated with zinc sulfide analog] results in increased expression of ADORA2A mRNA (PMID 21481475)
- [cadmium selenide co-treated with zinc sulfide] results in decreased expression of ADORA2A mRNA (PMID 22342292)
- [cadmium selenide co-treated with zinc sulfide] results in increased expression of CASP1 mRNA (PMID 22342292)
- [Cadmium analog co-treated with Selenium analog co-treated with zinc sulfide analog] results in increased expression of CCL2 mRNA (PMID 21481475)
- [cadmium selenide co-treated with zinc sulfide] results in decreased expression of CCL2 mRNA (PMID 22342292)
- [Cadmium analog co-treated with Selenium analog co-treated with zinc sulfide analog] results in decreased expression of CCR3 mRNA (PMID 21481475)
- [Cadmium analog co-treated with Selenium analog co-treated with zinc sulfide analog] results in decreased expression of CD14 mRNA (PMID 21481475)
- [cadmium selenide co-treated with zinc sulfide] results in increased expression of CD55 mRNA (PMID 22342292)
- [cadmium selenide co-treated with zinc sulfide] affects the expression of CHUK mRNA (PMID 22342292)
- [Cadmium analog co-treated with Selenium analog co-treated with zinc sulfide analog] results in decreased expression of COLEC12 mRNA (PMID 21481475)
- [Cadmium analog co-treated with Selenium analog co-treated with zinc sulfide analog] results in increased expression of CXCR4 mRNA (PMID 21481475)
- [cadmium selenide co-treated with zinc sulfide] results in increased expression of FN1 mRNA (PMID 22342292)
- [Cadmium analog co-treated with Selenium analog co-treated with zinc sulfide analog] affects the expression of HMOX1 mRNA (PMID 21481475)
- [Cadmium analog co-treated with Selenium analog co-treated with zinc sulfide analog] results in increased expression of HMOX1 mRNA (PMID 21481475)
- [cadmium selenide co-treated with zinc sulfide] affects the expression of HMOX1 mRNA (PMID 22342292)
- [Cadmium analog co-treated with Selenium analog co-treated with zinc sulfide analog] affects the expression of IFNA1 mRNA (PMID 21481475)
- [cadmium selenide co-treated with zinc sulfide] results in increased expression of IFNA1 mRNA (PMID 22342292)
- [cadmium selenide co-treated with zinc sulfide] affects the expression of IFNGR1 mRNA (PMID 22342292)
- [cadmium selenide co-treated with zinc sulfide] results in increased expression of IFNGR2 mRNA (PMID 22342292)
- [Cadmium analog co-treated with Selenium analog co-treated with zinc sulfide analog] results in increased expression of IKBKB mRNA (PMID 21481475)
- [Cadmium analog co-treated with Selenium analog co-treated with zinc sulfide analog] results in decreased expression of IL10 mRNA (PMID 21481475)
- [Cadmium analog co-treated with Selenium analog co-treated with zinc sulfide analog] results in increased expression of IL10 mRNA (PMID 21481475)
- [cadmium selenide co-treated with zinc sulfide] results in decreased expression of IL10 mRNA (PMID 22342292)
- [cadmium selenide co-treated with zinc sulfide] results in increased expression of IL1A mRNA (PMID 22342292)
- [Cadmium analog co-treated with Selenium analog co-treated with zinc sulfide analog] results in increased expression of IL1B mRNA (PMID 21481475)
- [cadmium selenide co-treated with zinc sulfide] affects the expression of IL1B mRNA (PMID 22342292)
- [Cadmium analog co-treated with Selenium analog co-treated with zinc sulfide analog] results in decreased expression of IL1R2 mRNA (PMID 21481475)
- [cadmium selenide co-treated with zinc sulfide] results in increased expression of IL1RAP mRNA (PMID 22342292)
- [Cadmium analog co-treated with Selenium analog co-treated with zinc sulfide analog] results in decreased expression of IL1RAPL2 mRNA (PMID 21481475)
- [Cadmium analog co-treated with Selenium analog co-treated with zinc sulfide analog] results in decreased expression of IL1RL2 mRNA (PMID 21481475)
- [Cadmium analog co-treated with Selenium analog co-treated with zinc sulfide analog] results in decreased expression of IL1RN mRNA (PMID 21481475)
- [Cadmium analog co-treated with Selenium analog co-treated with zinc sulfide analog] results in increased expression of IL37 mRNA (PMID 21481475)
- [cadmium selenide co-treated with zinc sulfide] results in increased expression of IL37 mRNA (PMID 22342292)
- [Cadmium analog co-treated with Selenium analog co-treated with zinc sulfide analog] results in increased expression of IL6 mRNA (PMID 21481475)
- [cadmium selenide co-treated with zinc sulfide] results in increased expression of IL6 mRNA (PMID 22342292)
- [cadmium selenide co-treated with zinc sulfide] results in increased expression of IRAK1 mRNA (PMID 22342292)
- [Cadmium analog co-treated with Selenium analog co-treated with zinc sulfide analog] results in increased expression of IRAK2 mRNA (PMID 21481475)
- [cadmium selenide co-treated with zinc sulfide] results in decreased expression of IRAK2 mRNA (PMID 22342292)
- [cadmium selenide co-treated with zinc sulfide] results in increased expression of IRF1 mRNA (PMID 22342292)
- [cadmium selenide co-treated with zinc sulfide] results in increased phosphorylation of MAPK1 protein (PMID 22342292)
- [cadmium selenide co-treated with zinc sulfide] results in increased expression of MAPK14 mRNA (PMID 22342292)
- [cadmium selenide co-treated with zinc sulfide] results in increased phosphorylation of MAPK14 protein (PMID 22342292)
- NFKBIA protein inhibits the reaction [[cadmium selenide co-treated with zinc sulfide] results in increased phosphorylation of MAPK14 protein] (PMID 22342292)
- [cadmium selenide co-treated with zinc sulfide] results in increased phosphorylation of MAPK3 protein (PMID 22342292)
- [cadmium selenide co-treated with zinc sulfide] results in increased expression of MAPK8 mRNA (PMID 22342292)
- [cadmium selenide co-treated with zinc sulfide] results in increased expression of MYD88 mRNA (PMID 22342292)
- [Cadmium analog co-treated with Selenium analog co-treated with zinc sulfide analog] results in decreased expression of NFKB2 mRNA (PMID 21481475)
- [cadmium selenide co-treated with zinc sulfide] results in increased expression of NFKB2 mRNA (PMID 22342292)
- [Cadmium analog co-treated with Selenium analog co-treated with zinc sulfide analog] results in increased expression of NFKBIA mRNA (PMID 21481475)
- [cadmium selenide co-treated with zinc sulfide] results in increased phosphorylation of NFKBIA protein (PMID 22342292)
- [cadmium selenide co-treated with zinc sulfide] results in increased expression of NLRC4 mRNA (PMID 22342292)
- [Cadmium analog co-treated with Selenium analog co-treated with zinc sulfide analog] results in increased expression of PGLYRP3 mRNA (PMID 21481475)
- [Cadmium analog co-treated with Selenium analog co-treated with zinc sulfide analog] results in decreased expression of PROC mRNA (PMID 21481475)
- [Cadmium analog co-treated with Selenium analog co-treated with zinc sulfide analog] results in increased expression of PTAFR mRNA (PMID 21481475)
- [Cadmium analog co-treated with Selenium analog co-treated with zinc sulfide analog] results in decreased expression of RELA protein (PMID 21481475)
- [Cadmium analog co-treated with Selenium analog co-treated with zinc sulfide analog] results in increased expression of SERPINA1 mRNA (PMID 21481475)
- [cadmium selenide co-treated with zinc sulfide] results in decreased expression of SERPINE1 mRNA (PMID 22342292)
- [cadmium selenide co-treated with zinc sulfide] results in increased expression of TGFB1 mRNA (PMID 22342292)
- [Cadmium analog co-treated with Selenium analog co-treated with zinc sulfide analog] results in decreased expression of TLR10 mRNA (PMID 21481475)
- [cadmium selenide co-treated with zinc sulfide] results in increased expression of TLR3 mRNA (PMID 22342292)
- [cadmium selenide co-treated with zinc sulfide] results in increased expression of TLR6 mRNA (PMID 22342292)
- [Cadmium analog co-treated with Selenium analog co-treated with zinc sulfide analog] results in increased expression of TNF mRNA (PMID 21481475)
- [Cadmium analog co-treated with Selenium analog co-treated with zinc sulfide analog] results in increased expression of TNFRSF1A mRNA (PMID 21481475)
- [cadmium selenide co-treated with zinc sulfide] results in increased expression of TOLLIP mRNA (PMID 22342292)
- [cadmium selenide co-treated with zinc sulfide] results in increased expression of TRAF6 mRNA (PMID 22342292)
- [Cadmium analog co-treated with Selenium analog co-treated with zinc sulfide analog] results in increased expression of TREM1 mRNA (PMID 21481475)
